Signed pathway graph from Reactome. Organism: Homo sapiens.

PACAP:PACAP type 1 receptor is a complex of ADCYAP1, ADCYAP1R1
GHRH receptor:GHRH is a complex of GHRH, GHRHR
Gastric inhibitory polypeptide receptor:Gastric inhibitory polypeptide is a complex of GIPR, GIP
GLP-1: GLP-1R: Heterotrimeric G(s): GDP Complex is a complex of GLP-1R: Heterotrimeric G(s): GDP Complex, GCG
GLPR2:GLP2 is a complex of GLP2R, GCG
Secretin receptor:secretin is a complex of SCTR, SCT
Glucagon:GCGR is a complex of GCG, UniProt:P47871 GCGR subunit 26 477 26-477
VIP receptor:VIP is a complex of VIP, VIP receptor

Genes (12): ADCYAP1, ADCYAP1R1, GCG, GCGR, GHRH, GHRHR, GIP, GIPR, GLP2R, SCT, SCTR, VIP

Pathway: Glucagon-type ligand receptors